microRNA: hsa-mir-192-5p
Species: Homo sapiens
Database: miRTarBase
Content: experimentally tested microRNA to target interactions; genes are those of the organism named

Repressed targets with strong evidence (1):
- RICTOR (RPTOR independent companion of MTOR complex 2): Luciferase reporter assay, Western blotting, qRT-PCR, Immunofluorescence (site UUCUGGUGUUUGUAGGUCAC); PMID 38152335
